The pathway triggered by Tat and leading to activation of ISGs by Tat in APCs infected by HIV
Tat engagement of p38 MAP kinase and IRF7 pathways leads to activation of interferon-stimulated genes in antigen-presenting cells. Nayoung Kim, et al. Blood. 2013 May 16;121(20):4090-4100. PMC3656449, Figure 6

Schematic of the pathway triggered by Tat and leading to activation of ISGs by Tat in APCs infected by HIV. (A) Tat triggers signaling pathways that activate ISGs by associating with MAP2K3 and MAP2K6 kinases, which in turn activate p38 MAPK and STAT1, and with IRF7 in APCs infected by HIV. (B) Activation of MAP2K3, MAP3K6, and IRF7 leads to expression of many ISGs (shown here in connection with MAP2K3, MAP3K6, and IRF7), whose product can positively impact T-cell immunoactivation and negatively impact virus production. Bold labeling indicates genes found upregulated by HIV and Tat in APC (,).,

Candidate Homo sapiens genes, from OCR of the figure and alias matching: IRF3, APOBEC3A, IFI44, OAS2, IRF7, OAS1, STAT1
